Ribokinase (gene RBKS, UniProt Q9H477, HMDBP01088, locus 2p23.3)

Organism: Homo sapiens
Type: enzyme
EC: 2.7.1.15
General function: Involved in ribokinase activity
Domains: PfkB (PF00294)

Reactions:
reaction R01051 (experimental data)
reaction R02750 (experimental data)

Associated metabolites:
D-Ribose 5-phosphate; D-Ribose; Deoxyribose 1-phosphate; Deoxyribose 5-phosphate; Adenosine triphosphate; D-Ribulose 5-phosphate; ADP; Deoxyribose; Deoxyribose 5-monophosphate

Pathways:
D-ribose degradation; Glucose-6-phosphate dehydrogenase deficiency (SMP00518); pentose phosphate pathway; Pentose phosphate pathway (map00030); Ribose-5-phosphate isomerase deficiency (SMP00519); Transaldolase deficiency (SMP00520)

Gene Ontology:
Biological process: D-ribose catabolic process
Function: catalytic activity; phosphotransferase activity, alcohol group as acceptor; transferase activity, transferring phosphorus-containing groups; transferase activity; ribokinase activity
Molecular function: ribokinase activity; ATP binding
Process: d-ribose metabolic process; pentose metabolic process; metabolic process; alcohol metabolic process; monosaccharide metabolic process; small molecule metabolic process

References:
PMID 15489334, PMID 17585908